periplasmic protein TorT
KEGG ortholog K11930
Symbol: torT

## Functional classification
KEGG Orthology (KO) > Not Included in Pathway or Brite > Unclassified: metabolism > Carbohydrate metabolism

## Genes in model organisms
Escherichia coli K-12 MG1655: torT

## Cross-references
COG: COG1879

## References
Jourlin C et al. An unorthodox sensor protein (TorS) mediates the induction of the tor structural genes in response to trimethylamine N-oxide in Escherichia coli. Mol Microbiol 20:1297-306 (1996) PMID:8809780
